Organism: Archaeoglobus fulgidus (strain ATCC 49558 / DSM 4304 / JCM 9628 / NBRC 100126 / VC-16)

Member: Bifunctional enzyme Fae/Hps, gene fae-hps (AF_1305), UniProt O28964, EC 4.2.1.147, 4.1.2.43
  5,6,7,8-tetrahydromethanopterin + formaldehyde = 5,10-methylenetetrahydromethanopterin + H2O [RHEA:24678]
  D-ribulose 5-phosphate + formaldehyde = D-arabino-hex-3-ulose 6-phosphate [RHEA:25201]
  Evidence for the pathway: by sequence model

Pathway: D-ribose 5-phosphate biosynthesis (carbohydrate biosynthesis) in Archaeoglobus fulgidus (strain ATCC 49558 / DSM 4304 / JCM 9628 / NBRC 100126 / VC-16).
